Pathway figure: Chemoresistance in breast cancer: PI3K/Akt pathway inhibitors vs the current chemotherapy
Paper: Chemoresistance in breast cancer: PI3K/Akt pathway inhibitors vs the current chemotherapy. Parham Jabbarzadeh Kaboli, et al. Am J Cancer Res. 2021;11(10):5155-5183. PMC8569340, F1
Possible Homo sapiens genes, matched automatically to the figure's text: NANOG, KRAS, CIP2A

Caption: Akt as the master regulator of chemoresistance in breast cancer cells. Akt and its metabolic roles in breast cancer. PI3K activates Akt through Akt recruitment at the plasma membrane. In the case of RAS overactivation, KRAS alternatively activates Akt signalling in an RTK-independent manner. KRAS-dependent activation of Akt upregulates HIF-1α and Nrf2 transcription factors by which numerous genes related to glucose metabolism (e.g., glucose transporter 1), MDRs (e.g., BCRP, MDR1, and P-gp), antioxidants (e.g., HO-1 and NAD(P)H dehydrogenase 1/2), cancer stemness (e.g., OCT4 and Nanog), and immune checkpoints (e.g., PD-L1) are upregulated.
